MNXR203243: reaction in the MetaNetX namespace

Reaction: (S)-(2E,6E,10E)-epoxygeranylgeranyl-triacetate lactone (MNXM1411817) = sartorypyrone F (MNXM1411818)
Mass and charge balanced.
Compounds:
- (S)-(2E,6E,10E)-epoxygeranylgeranyl-triacetate lactone (MNXM1411817; chebi:231738), C26H38O4, charge 0, SMILES CC1=CC(O)=C(C/C=C(\C)CC/C=C(\C)CC/C=C(\C)CC[C@@H]2OC2(C)C)C(=O)O1
- sartorypyrone F (MNXM1411818; chebi:231739), C26H38O4, charge 0, SMILES C=C1CC[C@H]2C(C)(C)[C@@H](O)CC[C@]2(C)[C@H]1CC/C(C)=C/CC1=C(O)C=C(C)OC1=O

The same reaction in each source database:
- Rhea 80871: (S)-(2E,6E,10E)-epoxygeranylgeranyl-triacetate lactone = sartorypyrone F
